GPRC6A: pathway-derived functional interactions
Reactome functional interaction network. Organism: Homo sapiens.

- GPRC6A is acted on by [catalysis, shared input] CYSLTR1, CYSLTR2.
- GPRC6A is functionally linked, without direction, to [same complex, shared input] GNA11, GNA14, GNA15, GNAQ, GNB1, GNG2.